Organism: Arabidopsis thaliana
Source: AGRIS AtRegNet

Targets (3):
- VND7 (AT1G71930), vascular related NAC-domain protein 7: direct, Taylor-Teeples et al. 2014, PMID 25533953
- CYP98A3 (AT2G40890), cytochrome P450, family 98, subfamily A, polypeptide 3: direct, PMID 25533953
- NAC083 (AT5G13180), NAC domain containing protein 83: direct, Taylor-Teeples et al. 2014, PMID 25533953

Regulon: OBF5 regulon
Regulator gene: AT5G06960, OCS-element binding factor 5
